The Huntington-interacting Protein 14 (HIP14) Family (TC 9.B.37)

Transporter Classification Database family. Class 9: Incompletely Characterized Transport Systems; subclass 9.B: Putative transport proteins.

The Huntington-interacting protein 14 (HIP14) is reported to be a palmitoyltransferase required for exocytosis and targeting of the palmitoylated cysteine string protein (CSP) and the SNAP25 protein which are mislocalized in a HIP14 mutant (Ohyama et al., 2007). HIP14 also palmitoylates CSP. HIP14 may be necessary for presynaptic function including neurotransmitter release by regulating the trafficking of CSP to synapses (Ducker et al., 2004; Ohyama et al., 2007; Stowers and Isacoff, 2007; Yanai et al., 2006).

HIP14 is reported to be a divalent cation transporter capable of transporting Mg2+ found only in eukaryotes (Quamme, 2009). It has up to eight N-terminal Ankyrin repeats (residues 25-270) followed by the transmembrane domain (residues 300-560; The zfDHHC domain superfamily).

The reaction proposed for HIP14 is:

M2+(in) ⇌ M2+(out)